extl3 (ZFIN:ZDB-GENE-041124-2)
GO-CAM causal activity model. Organism: Danio rerio.

Annotated activities:
- extl3 has glucuronyl-galactosyl-proteoglycan 4-alpha-N-acetylglucosaminyltransferase activity [PMID 15603738]
- extl3 acts causally upstream of or within retinal ganglion cell axon guidance [PMID 9007260]
- extl3 acts causally upstream of or within pectoral fin development [PMID 9007245]
- extl3 acts causally upstream of or within heparan sulfate proteoglycan biosynthetic process [PMID 22869369]
- extl3 acts causally upstream of or within chondroitin sulfate proteoglycan biosynthetic process [PMID 22869369]
- extl3 acts causally upstream of or within regulation of axon extension [PMID 15603738]
- extl3 acts causally upstream of or within embryonic pectoral fin morphogenesis [PMID 16221725]
- extl3 acts causally upstream of or within pectoral fin morphogenesis [PMID 15603738]
- extl3 acts causally upstream of or within positive regulation of fibroblast growth factor receptor signaling pathway [PMID 16221725]
- extl3 acts causally upstream of or within anterior/posterior axon guidance [PMID 19605629]
- extl3 acts causally upstream of or within thymus development [PMID 28148688]